MNXR114966: carboxylate reductase

Reaction: an aldehyde + Acceptor + H2O = a reduced two electron carrier + a carboxylate
Not balanced or not checked.
EC numbers: 1.2.99.6 (carboxylate reductase); 1.2.99.7 (aldehyde dehydrogenase (FAD-independent))

The same reaction in each source database:
- MetaCyc 1.2.99.7-RXN: an aldehyde + H2O + an oxidized electron carrier => a carboxylate + a reduced two electron carrier + H+
- MetaCyc CARBOXYLATE-REDUCTASE-RXN: an aldehyde + an oxidized electron carrier + H2O <=> a carboxylate + a reduced two electron carrier + H+
